Simplified scheme illustrating the main pathways underlying the FSH- FSHR G-protein coupling leading to activation of the downstream signalling cascades in bone cells with wild-type FSHR (WT, A) and in rs6166 Asn680 (B)
G-protein coupled receptors synergy in bone health: new avenues for osteoporosis detection and in vitro modeling. Julia V. Sopova, et al. Front Endocrinol (Lausanne). 2025 Nov 27;16(NA). PMC12695586, F2

Simplified scheme illustrating the main pathways underlying the FSH- FSHR G-protein coupling leading to activation of the downstream signalling cascades in bone cells with wild-type FSHR (WT, A) and in rs6166 Asn680 (B). (A) Balance in bone remodeling in WT cells is supported via the main signalling cascade from Gαs signalling (red arrows). In WT cells, the main Gαs-cAMP- protein-kinase A (PKA) pathway regulates target gene transcription, mainly via PKA and CREB. FSHR also interacts with β-arrestin, Gαi2 and Gαq/11-dependent pathways. Stimulation of Gαq/11 is important for intracellular Ca accumulation via PLC- IP3 pathway. Activation of PKC via Gαq/11 signalling supports NF-kB –mediated osteoclastogenesis. FSH- induced β-arrestin-dependent pathway important for the control of FSHR desensitization, recycling and activation of MAPK and ERK1/2 kinases. (B) In rs6166 Asn680 cells, signalling shift is suggested from Gαs signalling cascade towards pro-resorptive Gαi2 and Gαq/11-dependet pathway, leading to stimulation of osteoclasts activity, while suppressing osteoblast differentiation. Solid arrows represent facilitatory cascades, dotted line – possible inhibitory outcomes. Abbreviations: AC, adenylate cyclase: cAMP, cyclic AMP; IP3, inositol (1, 4, 5)-triphosphate; PLC, phospholipase C, DAG, diacylglycerol; CREB, cAMP response element-binding protein; NF-kB, Nuclear factor kappa (B) Created with BioRender
